MNXR191616: reaction in the MetaNetX namespace

Reaction: andiconin + CO2 + succinate + Acceptor + H2O = preandiloid C + 2-oxoglutarate + a reduced two electron carrier + O2
Not balanced or not checked.
Compounds:
- andiconin (MNXM1368225; seedM:cpd35068), C25H30O5, charge 0, SMILES CC1(C)C(=O)C=C[C@@]2(C)[C@H]1CC[C@]13C[C@]4(C)C(=O)[C@](C)(C[C@@H]21)[C@]31COC(=O)C1=C4O
- CO2 (MNXM13; chebi:16526), CO2, charge 0, SMILES O=C=O
- succinate (MNXM25; chebi:30031), C4H4O4, charge -2, SMILES O=C([O-])CCC(=O)[O-]
- Acceptor (MNXM8975; keggC:C00028)
- H2O (WATER; mnx:WATER), H2O, charge 0, SMILES [H]O[H]
- preandiloid C (MNXM1368241; seedM:cpd33069), C25H30O5, charge 0, SMILES CC1=C2O[C@@]3(C)CC[C@H]4C(C)(C)C(=O)C=C[C@]4(C)[C@H]3C[C@]2(C)C2=COC(=O)C2=C1O
- 2-oxoglutarate (MNXM1368744; chebi:16810), C5H4O5, charge -2, SMILES O=C([O-])CCC(=O)C(=O)[O-]
- a reduced two electron carrier (MNXM36; metacycM:Donor-H2), H4*, charge 0, SMILES [H][*]([H])([H])[H]
- O2 (MNXM735438; chebi:15379), O2, charge 0, SMILES O=O

The same reaction in each source database:
- ModelSEED rxn47942: O2 + 2-Oxoglutarate + Donor-H2 + preandiloid C = H2O + CO2 + Succinate + Acceptor + andiconin
